# DNA-directed RNA polymerases I and III subunit RPAC1 (gene POLR1C, UniProt O15160, HMDBP11916, locus 6p21.1); also called DNA-directed RNA polymerase I subunit C, RNA polymerases I and III subunit AC1, AC40, DNA-directed RNA polymerases I and III 40 kDa polypeptide, RPA39, RPC40, RPA40

Organism: Homo sapiens
Specific function: DNA-dependent RNA polymerase catalyzes the transcription of DNA into RNA using the four ribonucleoside triphosphates as substrates. Common component of RNA polymerases I and III which synthesize ribosomal RNA precursors and small RNAs, such as 5S rRNA and tRNAs, respectively. RPAC1 is part of the Pol core element with the central large cleft and probably a clamp element that moves to open and close the cleft (By similarity).

## Reactions
reaction R00435 (experimental data)
reaction R00441 (experimental data)
reaction R00442 (experimental data)
reaction R00443 (experimental data)

## Associated metabolites
Adenosine triphosphate; Pyrophosphate; Guanosine triphosphate; Cytidine triphosphate; Uridine triphosphate

## Pathways
Cytosolic DNA-sensing pathway (map04623); Epstein-Barr virus infection (map05169); Purine metabolism (map00230); Pyrimidine metabolism (map00240); RNA polymerase (map03020)

## Gene Ontology
Biological process: transcription elongation from RNA polymerase III promoter; termination of RNA polymerase III transcription; transcription initiation from RNA polymerase I promoter; transcription elongation from RNA polymerase I promoter; termination of RNA polymerase I transcription
Cellular component: nucleoplasm; DNA-directed RNA polymerase I complex
Molecular function: DNA-directed RNA polymerase activity; DNA binding